Reaction: D-glucopyranose 6-phosphate(2-) (CHEBI:61548) + NADP(3-) (CHEBI:58349) => 6-O-phosphonato-D-glucono-1,5-lactone(2-) (CHEBI:57955) + hydron (CHEBI:15378) + NADPH(4-) (CHEBI:57783)

Mechanism proposal 1 (rating 3 of 3): The oxidation of glucose 6-phosphate by G6PD involves general base (His240) abstraction of a proton from the C1−OH, thereby allowing transfer of the hydride from C1 to the C4 position of the nicotinamide ring of the coenzyme.
Step 1. His240 abstracts a proton from the substrate, eliminating a hydride that is added to NAD(P).
Step 2. Inferred return step to deprotonate His240, ready for another reaction cycle.
Chemical components: inferred reaction step, overall product formed, native state of enzyme regenerated, hydride transfer, overall reactant used, proton transfer
References: (PMID:7881907); (PMID:9485426); doi:10.1021/bi0255219; doi:10.1021/bi0014608; doi:10.1021/bi0014610

Catalytic residues:
- His179 (His178 in PDB 1dpg chain A, CATH 3.30.360.10): transition state stabiliser
- Asp178 (Asp177 in PDB 1dpg chain A, CATH 3.30.360.10): modifies pKa
- His241 (His240 in PDB 1dpg chain A, CATH 3.30.360.10): proton acceptor, proton donor

The enzyme is glucose-6-phosphate dehydrogenase (EC 1.1.1.49), M-CSA entry 843. Reference protein: zwf (P11411) of Leuconostoc mesenteroides.
Glucose-6-phosphate dehydrogenase (G6PDH) is a ubiquitous protein, present in bacteria and all eukaryotic cell types. The enzyme catalyses the the first step in the pentose pathway: the conversion of glucose-6-phosphate to gluconolactone 6-phosphate in the presence of NADP, producing NADPH. The ubiquitous expression of the enzyme gives it a major role in the production of NADPH for the many NADPH-mediated reductive processes in all cells. Deficiency of G6PDH is a common genetic abnormality affecting millions of people worldwide. Many sequence variants, most caused by single point mutations, are known, exhibiting a wide variety of phenotypes.
